Possible Homo sapiens genes, matched automatically to the figure's text: PTEN, PDK1, BAD

Caption: PI3K/AKT signaling pathway in breast cancer. EGF(R): epidermal growth factor (receptor); PI3K: phosphatidylinositol 3-kinase; PDK1/2: 3-phosphoinositide dependent kinase-1/2; mTOR: mammalian target of rapamycin; NF-κB: nuclear factor kappa-B; MMP9: matrix metallo protein 9; VEGF: vascular endothelial growth factor.
Paper: Activation of PI3K/AKT/mTOR Pathway Causes Drug Resistance in Breast Cancer. Chao Dong, et al. Front Pharmacol. 2021;12:628690. PMC8005514, F1
Pathway figure: PI3K/AKT signaling pathway in breast cancer
